mycolic acid reductase
KEGG ortholog K27306
Symbol: cmrA

Reactions catalysed:
Trehalose monomycolate + NADP+ <=> Trehalose mycolic-beta-ketoester + NADPH + H+ (R13276)

Pathways:
Mycolic acid biosynthesis (map00074)
Metabolic pathways (map01100)
Biosynthesis of secondary metabolites (map01110)

Modules:
Mycolic acid biosynthesis, meromycolic acid + alpha-carboxyacyl-CoA + trehalose => TMM => TDM/mAGP/GMM (M00887)

Functional classification:
KEGG Orthology (KO) > Not Included in Pathway or Brite > Unclassified: metabolism > Lipid metabolism

Genes in model organisms:
Mycobacterium tuberculosis H37Rv: Rv2509

Cross-references:
COG: COG0300

References:
Lea-Smith DJ et al. The reductase that catalyzes mycolic motif synthesis is required for efficient attachment of mycolic acids to arabinogalactan. J Biol Chem 282:11000-8 (2007) PMID:17308303
Bhatt A et al. Loss of a mycobacterial gene encoding a reductase leads to an altered cell wall containing beta-oxo-mycolic acid analogs and accumulation of ketones. Chem Biol 15:930-9 (2008) PMID:18804030
